TBPL2: pathway-derived functional interactions
Reactome functional interaction network. Organism: Homo sapiens.

TBPL2 acts on and is inhibited (-) by [activation, inhibition, same complex, shared input] NANOG, POU5F1.
TBPL2 acts on and is inhibited (-) by [activation, inhibition, shared input] SOX2.
TBPL2 is acted on by [expression control] STAT3.
TBPL2 is functionally linked, without direction, to [same complex, shared input] CTNNB1, EOMES, FOXH1, LEF1, SMAD2, SMAD3, SMAD4, TCF7, TRIM33.
TBPL2 is functionally linked, without direction, to [same reaction] BMP4.